Pentachlorophenol
Oncorhynchus mykiss, Comparative Toxicogenomics Database, MeSH D010416

Effects on cell and tissue processes:
- Pentachlorophenol results in increased cell death, in Gills, Cell Line (PMID 30825313)
